COA6 (Homo sapiens): relations recorded in Comparative Toxicogenomics Database

COA6 is affected by (-)-epigallocatechin 3-gallate [PMID 22079256]; Lactic Acid [PMID 30851411]; Resveratrol [PMID 23557933]; aflatoxin B1 [PMID 27153756]; antimycin A [PMID 33512557]; atrazine [PMID 22378314]; azoxystrobin [PMID 33512557]; beauvericin [PMID 32407736]; cisplatin [PMID 27392435]; deguelin [PMID 33512557]; enniatin [PMID 32407736]; fenpyroximate [PMID 33512557]; gold molecular entity [PMID 34973136]; paracetamol [PMID 25704631]; perfluorooctanoic acid [PMID 26879310]; picoxystrobin [PMID 33512557]; potassium chromate [PMID 22079256]; rotenone [PMID 33512557]; sulforaphane [PMID 31838189]; tetrahydropalmatine [PMID 20109541]; urethane [PMID 28818685]; valproic acid [PMID 29154799].